Haiman2020 - Full Kinase Regulatory Model of Erythrocyte Glycolysis (BioModels MODEL2012150001): PYK atp c inhibition
Organism: an unnamed organism
4 reactions.

reaction | equation | compartment | EC | gene rule | PMID
pyk_T0-atp binding | ATP + PYK (pyk_T0_c) <=> PYK-atp complex (pyk_T1_c) | cytosol | - | - | -
pyk_T1-atp binding | ATP + PYK-atp complex (pyk_T1_c) <=> PYK-atp complex (pyk_T2_c) | cytosol | - | - | -
pyk_T2-atp binding | ATP + PYK-atp complex (pyk_T2_c) <=> PYK-atp complex (pyk_T3_c) | cytosol | - | - | -
pyk_T3-atp binding | ATP + PYK-atp complex (pyk_T3_c) <=> PYK-atp complex (pyk_T4_c) | cytosol | - | - | -